# transmembrane protein 126A
KEGG ortholog K18157
Symbol: TMEM126A

Diseases
  Optic atrophy (H01020)

Functional classification
  KEGG Orthology (KO) > Brite Hierarchies > Protein families: genetic information processing > Mitochondrial biogenesis
  Mitochondrial biogenesis > Mitochondrial protein import machinery > Inner mambrane > Other inner membrane factors

Genes in model organisms
  Homo sapiens (human): TMEM126A
  Mus musculus (house mouse): Tmem126a
  Drosophila melanogaster (fruit fly): CG13392
  Rattus norvegicus (rat): Tmem126a
  Danio rerio (zebrafish): tmem126a

References
  Hanein S et al. TMEM126A is a mitochondrial located mRNA (MLR) protein of the mitochondrial inner membrane. Biochim Biophys Acta 1830:3719-33 (2013) doi:10.1016/j.bbagen.2013.02.025
  Hanein S et al. TMEM126A, encoding a mitochondrial protein, is mutated in autosomal-recessive nonsyndromic optic atrophy. Am J Hum Genet 84:493-8 (2009) doi:10.1016/j.ajhg.2009.03.003
